Relations of Homo sapiens GMNN in PhosphoSitePlus, through Pathway Commons

GMNN has its phosphorylation controlled by ABL1 [PMID 24789045]; AURKA [PMID 23695679]; CSNK2A1 [PMID 22615398].